cabazitaxel
Homo sapiens, Comparative Toxicogenomics Database, MeSH C552428

Cabazitaxel results in increased expression of mRNA:
- BAX, CASP3, RELA (PMID 33380212)

Cabazitaxel results in decreased expression of protein:
- AKT1S1 (PMID 32525019)
- TLR4 (PMID 33380212)

Cabazitaxel results in decreased expression of mRNA:
- BCL2, TLR4 (PMID 33380212)

Cabazitaxel results in increased secretion of protein:
- CYCS (PMID 38996827)

Cabazitaxel affects the expression of protein:
- FOXO3 (PMID 32525019)

Interactions in context:
- cabazitaxel affects the expression of and affects the localization of RELA protein (PMID 33380212)
- SLCO1B3 protein results in increased import of cabazitaxel (PMID 38491867)

Effects on cell and tissue processes:
- cabazitaxel results in decreased activation of protein kinase B activity, in Prostate, Cell Line, Tumor (PMID 32525019)
- cabazitaxel results in increased apoptotic process, in PC-3 Cells (PMID 33380212)
- cabazitaxel results in decreased cellular metabolic process, in PC-3 Cells (PMID 33380212)
- cabazitaxel results in increased lipid droplet formation, in PC-3 Cells (PMID 38996827)
- cabazitaxel results in increased positive regulation of apoptotic process, in PC-3 Cells (PMID 38996827)
- cabazitaxel results in increased positive regulation of microtubule depolymerization, in PC-3 Cells (PMID 38996827)
- cabazitaxel results in increased positive regulation of reactive oxygen species biosynthetic process, in PC-3 Cells (PMID 38996827)
- [Organotin Compounds results in increased response to antineoplastic agent] which results in increased susceptibility to cabazitaxel, in Prostate, Cell Line, Tumor (PMID 32525019)
